SBML model, repository matthiaskoenig/sbmlutils: continuations.ode

XPP model
This model was converted from XPP ode format to SBML using sbmlutils-0.1.5a6.
############################################################################################### # Code for fixed point continuations/bifurcation diagrams used in # # "Large Extracellular Space Leads to [...] Ischemic Injury [...]" by Hubel, Ullah and Andrew # ###############################################################################################
############################################################################################################## ############################################################################################################## ### ### ### The fixed point curves from Figs. 4 and 5 can be obtained as follows: ### ### ### ### 1.) open file with XPPAUT ### ### 2.) run simulation twice to make sure the system is in its fixed point: ### ### click "Initialconds" + "(G)o"; "Initialconds" + "(L)ast" ### ### (keyboard shortcuts: "I" + "G", "I" + "L") ### ### 3.) open AUTO interface: ### ### click "File" + "Auto" ### ### (keyboard shortcut: "F" + "A") ### ### 4.) run 'forward' fixed point continuation: ### ### click "Run" + "Steady state" ### ### (keyboard shortcut: "R" + "S") ### ### 5.) grab point to start 'backward' continuation if desired: ### ### click "Grab", then navigate along the curve with "tab" key, press "enter" to choose point ### ### 6.) set continuation step size to negative: ### ### click "Numerics" and change 'Ds:0.002' to 'Ds:-0.002', click "Ok" ### ### 7.) run backward coninuation by clicking "Run" ### ### 8.) save the fixed point curves and bifurcation information: ### ### click "File" + "All info", choose a filename and click "Ok" ### ### ### ### Remark for Fig. 4: ### ### Start from the 'physiological' (i.e. upper set of) initial conditions and 'par vle=720'. ### ### Change 'PARMIN=-250' to 'PARMIN=-50' and accordingly 'XAUTOMIN=-250' to 'XAUTOMIN=-50'. ### ### For more negative parameter values the continuation produces convergence errors "MX" at ### ### extreme negative values of 'V' ### ### ### ### Remark for Fig. 5a: ### ### Start from the 'FES' (i.e. lower set of) initial conditions and 'par vle=3700' to obntain ### ### the upper branch of the continuation. Use 'physiological' initial conditions and 'par vle=3700' ### ### to obtain the lower loop of the bifurcation diagram ### ### ### ############################################################################################################## ##############################################################################################################
#################################################################################### # membrane potential 'V' in [mV] # # gating variables 'n/h' in [1] # # intracellular ion concentrations 'ki,cli' in [mM=mMol/l] # # rates of change 'X_DOT' in [.../msec] # # (factor 1000. converts to seconds) # #################################################################################### V' = 1000. * V_DOT n' = 1000. * N_DOT h' = 1000. * H_DOT
ki' = 1000. * KI_DOT cli' = 1000. * CLI_DOT
###################### # Initial conditions # ###################### # physiological # ################# # init v=-67.056664 # init n=0.070174225 # init h=0.97820824 # init ki=128.56937 # init cli=10.061391 ###################### # FES for 'vle=3700' # ###################### init v=-20.288656 init n=0.66411209 init h=0.057942949 init ki=77.408791 init cli=47.911449
######################################################################### # MAIN BIFURCATION PARAMETER: # # amount of potassium exchanged with external reservoir 'dnk' in [fmol] # ######################################################################### par dnk=0
######################################## # Extracellular volume 'vle' in [um^3] # ######################################## # par vle=720 par vle=3700
################################## # Pump strength 'max_p' constant # ################################## max_p = 6.8
################################### # Hodgkin-Huxley gating functions # ################################### AN = 0.01 * (v + 34.0) / (1.0 - exp(-0.1 * (v + 34.0))) BN = 0.125 * exp(-(v + 44.0) / 80.0) AM = 0.1 * (v + 30.0) / (1.0 - exp(-0.1 * (v + 30.0))) BM = 4.0 * exp(-(v + 55.0) / 18.0) AH = 0.07 * exp(-(v + 44.0) / 20) BH = 1.0 / (1.0 + exp(-0.1 * (v + 14.0))) M = AM / (AM + BM)
##################################### # ion concentrations in [mM=mMol/l] # ##################################################################### # intracellular sodium 'NAI' from electroneutrality # # extracellular concentrations 'NAE,KE,CLE' from mass conservation # # normal resting values 'ki0,ke0 ...' given # ##################################################################### vli = 2160 ki0 = 128.56935 ke0 = 3.9962559 nai0 = 25.279156 nae0 = 126.84917 cli0 = 10.055541 cle0 = 124.71021
NAI = nai0 + ki0 - ki - cli0 + cli NAE = nae0 + (nai0 - nai) * vli/vle KE = ke0 + (ki0 - ki ) * vli/vle + dnk/vle * 1e3 CLE = cle0 + (cli0 - cli) * vli/vle
############################# # Nernst potentials in [mV] # ############################# EK = 26.64 * log(ke / ki) ENA = 26.64 * log(nae / nai) ECL =-26.64 * log(cle / cli)
############################################################################ # different types of 'l'eak and 'g'ated currents 'I(ION)_l/g' in [uA/cm^2] # # different channel conductances 'g(ion)_l/g' in [mS/cm^2] # # Na/K-exchange pump current 'IP' in [uA/cm^2] # ############################################################################ gna_l = 0.0175 gna_g = 100. gk_l = 0.05 gk_g = 40. gcl_l = 0.05
INA_l = gna_l * (v - ENA) INA_g = gna_g * M**3 * h * (v - ENA) IK_l = gk_l * (v - EK) IK_g = gk_g * n**4 * (v - EK) ICL_l = gcl_l * (v - ECL) IP = max_p / (1.0 + exp((25 - nai)/3.)) / (1. + exp(5.5 - ke))
INA = INA_l + INA_g + 3. * IP IK = IK_l + IK_g - 2. * IP
############################# # Full list of change rates # ########################################################## # membrane capacitance 'C' in [uF/cm^2] # # conversion factor 'conv' in [XXX] # # conventional time scale parameter 'phi' in [1/msec] # ########################################################## c = 1 conv = 9.55589e-2 phi = 3
V_DOT = -1. / c * (INA + IK + ICL_l) N_DOT = phi * (AN * (1 - n) - BN * n) H_DOT = phi * (AH * (1 - h) - BH * h)
KI_DOT = -CONV/vli * IK CLI_DOT = CONV/vli * ICL_l
#################################################### # auxiliary variables for data output and plotting # #################################################### aux _ki = ki aux _ke = KE aux _nai = NAI aux _nae = NAE aux _cli = cli aux _cle = CLE
aux _EK = EK aux _ENA = ENA aux _ECL = ECL
#################################### # Numerical parameters: simulation # #################################### @ meth=stiff @ dt=5e-3 @ maxstor=10000000, bounds=10000000 @ total=200 @ bell=0
############################################################# # Parameters for fixed point continuation in AUTO interface # ############################################################# @ NTST=50, NMAX=115000, NPR=115000 @ DS=0.002, DSMIN=0.001, DSMAX=0.005 @ PARMIN=-250, PARMAX=50 @ AUTOXMIN=-250, AUTOXMAX=50, AUTOYMIN=-150, AUTOYMAX=50 @ EPSL=0.001, EPSU=0.001, EPSS=0.001
################# # Plot settings # ########################################################### # '_MAX_P' as a guide to the eye to see pump interruption # ########################################################### @ xhi=200 @ nplot=3, yp1=v, yp2=_EK, yp3=_ENA, ylo=-150, yhi=160
done
This file has been produced by sbmlutils.
Copyright © 2017 Matthias Koenig
Redistribution and use of any part of this model, with or without modification, are permitted provided that the following conditions are met:
Redistributions of this SBML file must retain the above copyright notice, this list of conditions and the following disclaimer.
Redistributions in a different form must reproduce the above copyright notice, this list of conditions and the following disclaimer in the documentation and/or other materials provided with the distribution.


Rules and equations
- d(v)/dt = 1000 * v_dot
- d(n)/dt = 1000 * n_dot
- d(h)/dt = 1000 * h_dot
- d(ki)/dt = 1000 * ki_dot
- d(cli)/dt = 1000 * cli_dot
- max_p = 6.8
- an = 0.01 * (v + 34) / (1 - exp((-0.1) * (v + 34)))
- bn = 0.125 * exp((-(v + 44)) / 80)
- am = 0.1 * (v + 30) / (1 - exp((-0.1) * (v + 30)))
- bm = 4 * exp((-(v + 55)) / 18)
- ah = 0.07 * exp((-(v + 44)) / 20)
- bh = 1 / (1 + exp((-0.1) * (v + 14)))
- m = am / (am + bm)
- vli = 2160
- ki0 = 128.569
- ke0 = 3.99626
- nai0 = 25.2792
- nae0 = 126.849
- cli0 = 10.0555
- cle0 = 124.71
- nai = nai0 + ki0 - ki - cli0 + cli
- nae = nae0 + (nai0 - nai) * vli / vle
- ke = ke0 + (ki0 - ki) * vli / vle + dnk / vle * 1000
- cle = cle0 + (cli0 - cli) * vli / vle
- ek = 26.64 * log10(ke / ki)
- ena = 26.64 * log10(nae / nai)
- ecl = (-26.64) * log10(cle / cli)
- gna_l = 0.0175
- gna_g = 100
- gk_l = 0.05
- gk_g = 40
- gcl_l = 0.05
- ina_l = gna_l * (v - ena)
- ina_g = gna_g * m^3 * h * (v - ena)
- ik_l = gk_l * (v - ek)
- ik_g = gk_g * n^4 * (v - ek)
- icl_l = gcl_l * (v - ecl)
- ip = max_p / (1 + exp((25 - nai) / 3)) / (1 + exp(5.5 - ke))
- ina = ina_l + ina_g + 3 * ip
- ik = ik_l + ik_g - 2 * ip
- c = 1
- conv = 0.0955589
- phi = 3
- v_dot = (-1) / c * (ina + ik + icl_l)
- n_dot = phi * (an * (1 - n) - bn * n)
- h_dot = phi * (ah * (1 - h) - bh * h)
- ki_dot = (-conv) / vli * ik
- cli_dot = conv / vli * icl_l
- _ki = ki
- _ke = ke
- _nai = nai
- _nae = nae
- _cli = cli
- _cle = cle
- _ek = ek
- _ena = ena
- _ecl = ecl
- t = time

Functions
- max(x, y) = {x if x > y; otherwise y}
- min(x, y) = {x if x < y; otherwise y}
- heav(x) = {0 if x < 0; 0.5 if x = 0; 1 if x > 0; otherwise 0}
- mod(x, y) = {x - y * ceiling(x / y) if x < 0 xor y < 0; otherwise x - y * floor(x / y)}

Parameters
v (v = -20.288656) = -20.2887; n (n = 0.66411209) = 0.664112; h (h = 0.057942949) = 0.0579429; ki (ki = 77.408791) = 77.4088; cli (cli = 47.911449) = 47.9114; dnk (dnk = 0) = 0; vle (vle = 3700) = 3700